Relations of Homo sapiens ZNF117 in Comparative Toxicogenomics Database, through Pathway Commons
This database curates links between chemicals and genes. Its gene-to-gene pairs are inferred by rule, often only because both genes are linked to the same chemical, so the cited papers may not show a direct effect.

ZNF117 is affected by 2,3,7,8-tetrachlorodibenzodioxine [PMID 21632981]; 4,4'-sulfonyldiphenol [PMID 27685785]; CGP 52608 [PMID 28238834]; Copper [PMID 20971185]; Rosiglitazone [PMID 20847119]; avobenzone [PMID 31016361]; benzo[a]pyrene [PMID 27901495]; birabresib [PMID 35486664]; bisphenol A [PMID 37244401]; cisplatin [PMID 27392435]; copper(II) sulfate [PMID 19549813]; coumestrol [PMID 19167446]; cyclosporin A [PMID 25562108, 27989131]; doxorubicin [PMID 29803840]; entinostat [PMID 27188386]; ethanol [PMID 23378141]; folic acid [PMID 23378141]; isotretinoin [PMID 20436886]; lead(0) [PMID 28903495]; leflunomide [PMID 28988120]; methylmercury chloride [PMID 28001369]; pioglitazone [PMID 20847119]; quercetin [PMID 21632981]; silicon dioxide [PMID 25351596]; succimer [PMID 26378955].
ZNF117 is affected by sunitinib [PMID 31533062]; tert-butyl hydroperoxide [PMID 20847119]; trichostatin A [PMID 24935251]; troglitazone [PMID 20847119]; urethane [PMID 28818685]; valproic acid [PMID 24935251, 29154799].
ZNF117 is in a complex with RORA.